Interleukin-23 signaling

Organism: Homo sapiens
Source: Reactome R-HSA-9020933; GO: interleukin-23-mediated signaling pathway (GO:0038155)

Part of: Interleukin-12 family signaling

Interleukin-23 (IL23) is a heterodimer of Interleukin-12 subunit beta (IL12B, IL-12p40), which is shared with IL12, and Interleukin-23 subunit alpha IL23A (IL-23p19) subunit. The functional receptor for IL23 consists of Interleukin-12 receptor subunit beta-1 (IL12RB1), which is shared with the IL12 receptor, and Interleukin-23 receptor (IL23R). IL23R is mainly expresed on activated memory T cells, Natural Killer cells, monocytes/macrophage and at low levels on dendritic cells (DCs). IL23 is mainly secreted by activated macrophages and DCs in peripheral tissues such as skin, intestinal mucosa and lung.
IL23 is proinlflammatory and implicated in several autoimmune inflammatory disorders such as colitis, gastritis, psoriasis and arthritis. It is similar to IL-12 both in structure and its ability to memory T cells to increase interferon-γ (IFN-γ) production and proliferation, the ability of IL-23 to induce IL-17.
IL23 activates the Janus kinases JAK2 and TYK2, resulting in phosphorylation of the receptor complex, which forms the docking sites for Signal transducer and activator of transcription 3 (STAT3) and STAT4 to bind and become phosphorylated.
References, PMID: 21585245, 22044352

Steps, following the curated links (steps without a link are placed after those that make their inputs):

Step 1: IL12B binds IL23A
Interleukin 23 subunit alpha (IL23A, IL23-p19) and Interleukin 12 subunit beta (IL12B, IL-12p40) bind to form the Interleukin-23 (IL23) heterodimeric complex (IL23A:IL12B). When 293T cells were transfected with IL23A only a small amount of protein could be immunoprecipitated from the supernatant, while protein was readily detected in cellular lysates, indicating inefficient secretion. Co expression of IL23A with IL12B enhanced secretion of IL23 (Oppmann et al. 2000). Moreover there is a disulfide bridge within IL12A which is necessary fro IL12B-induced secretion. Protein disulfide isomerases enable the formation of these bridges (Reitberger et al. 2017).
Reaction: IL12B + IL23A → IL23p19:IL12p40
Location: endoplasmic reticulum lumen
Catalyst: P4HB, protein disulfide isomerase activity (EC 5.3.4.1)
Where:
  IL23p19:IL12p40 = complex of IL12B, IL23A
References, PMID: 11114383, 28325840

Step 2: Interleukin-23 traslocates to the extracellular space
Interleukin-23 is secreted to the extracellular region.
T helper 1 cell (Th1) cytokines such as Interferon-gamma (IFNG) and Interleukin-12 (IL12) are transported through the tubulovesicular system to small secretory vesicles from their sites of storage in crystalloid granules (Spencer et al. 2009, Melo et al. 2005). In neutrophils the precise intracellular location of cytokines and chemokines is unknown, although histological examination of mature peripheral neutrophils suggests that Interleukin-6, IL12 and C-X-C motif chemokine 2 (CXCL2) may be stored within secretory vesicles or tertiary granules (Denkers et al. 2003, Stanley & Lacy 2010).
This reaction is a black box event because we know this Interleukin-23 heterodimeric protein is secreted but do not know the storage compartment and mechanism involved in the traslocation.
Reaction: IL23p19:IL12p40 [endoplasmic reticulum lumen] → Interleukin-12B:Interleukin-23A [extracellular region]
Where:
  Interleukin-12B:Interleukin-23A = complex of IL23A, IL12B
References, PMID: 20699468, 18840671, 12947981, 16138901
Leads to: step 4

Step 3: IL23R binds JAK2
Inferred from mouse:
Interleukin-23 heterodimeric receptor, formed by Interleukin-23 receptor (Il23r) and Interleukin-12 receptor beta 1 subunit (Il12rb1), can bind Tyrosine-protein kinase JAK2 (Jak2). This association is essential for Interleukin-23 signaling (Floss et al. 2016).
Reaction: IL23R [plasma membrane] + JAK2 [cytosol] → IL23R:JAK2 [plasma membrane]
Where:
  IL23R:JAK2 = complex of IL23R, JAK2
References, PMID: 27193299
Leads to: step 4

Step 4: Interleukin-23 binds interleukin-23 receptor
Interleukin-23 (IL23) is a complex of Interleukin-23 subunit alpha (IL23A) and Interleukin-12 subunit beta (IL12B, IL-12p40). IL12B is also a component of Interleukin-12 (IL12) (Oppmann et al. 2000, Lupardus & Garcia et al. 2008).
The Interleukin-23 receptor consists of Interleukin 23 receptor subunit (IL23R) and Interleukin 12 receptor subunit beta 1 (IL12RB1). IL12RB1 is shared with the Interleukin-12 receptor.
The Interleukin-23 receptor binds IL23 but does not interact with IL12. IL12RB1 is required to confer IL23 responsiveness in cells (Parham et al. 2002).
IL23 is produced by antigen presenting cells and promotes the expansion and survival of a distinct lineage of T cells called T helper 17 (Th17) (Langrish et al. 2005). Increasing evidence supports the idea that Th17 cells do not require traditional T helper 1(Th1) or T helper 2 (Th2) transcription factors or regulatory genes, and that their differentiation is inhibited by Interferon-gamma (IFNG) and Interleukin 4 (IL4) (Hoeve et al. 2006).
Naive T cells cultured in the presence of Transforming growth factor beta 1(TGFB1) and Interleukin 6 (IL6) and in the absence of IFNG or IL4 are polarized to Th17 cells and upregulate IL23R (Veldhoen et al. 2006).
Subsequently, IL23 appears to be required for the expansion and survival of Th17 cells. Like Th1 and Th2 cells, Th17 cells remain committed to their lineage, even in the presence of other Th polarizing cytokines (Harrington et al. 2005).
The Interleukin 23 receptor ligand interaction has been shown to activate Signal transducer and activator of transcription 3 (STAT3), resulting in binding to the Interleukin 17A(IL17A) and Interleukin 17F (IL17F) promoters. The T cell response activated by Interleukin 23 heterodimer is attenuated by Suppressor of cytokine signaling 3 (SOCS3), which acts as a feedback inhibitor to regulate Th17 cells (Chen et al. 2006).
Knockout mice deficient in either IL12B or IL23A, or in either subunit of the Interleukin-23 receptor (IL23R or IL12RB1) have reduced symptoms of multiple sclerosis and inflammatory bowel disease suggesting that IL23 is involved in these inflammatory diseases (Kikly et al. 2006).
As it is not clear whether the dimeric receptor can form in the absence of ligand, formation of the receptor dimer is represented here as a black box event.
Reaction: Interleukin-12B:Interleukin-23A [extracellular region] + IL23R:JAK2 [plasma membrane] + IL12RB1:TYK2 [plasma membrane] → IL23A:IL12B:IL23R:JAK2:IL12RB1:TYK2 [plasma membrane]
Where:
  IL12RB1:TYK2 = complex of TYK2, IL12RB1
  IL23A:IL12B:IL23R:JAK2:IL12RB1:TYK2 = complex of Interleukin-12B:Interleukin-23A, IL23R:JAK2, IL12RB1:TYK2
References, PMID: 18680750, 16698929, 11114383, 15657292, 16473830, 16200070, 12023369, 16482511, 17010592
Follows, from another pathway: IL12RB1 binds TYK2 (in Interleukin-12 signaling)

Step 5: JAK2 and TYK2 activation after IL23:IL23R interaction
In human cells IL-23 binding leads to phosphorylation and activation of TYK2 and JAK2 (Parham et al 2002).
Inferred from mouse:
The intracellular domain of Interleukin 12 receptor beta 1 subunit (Il12rb1), spanning amino acid residues 592–656, is crucial for Interleukin 23 complex–induced cellular proliferation and Signal transducer and activator of transcription 3 (Stat3) phosphorylation (Floss et al. 2016).
As it is not clear what induces JAK2 and TYK2 kinase phosphorylation this is represented here as a black box event.
Reaction: IL23A:IL12B:IL23R:JAK2:IL12RB1:TYK2 [plasma membrane] + 2 ATP [cytosol] → IL23A:IL12B:IL12RB1:p-TYK2:IL23R:p-JAK2 [plasma membrane] + 2 ADP [cytosol]
Catalyst: IL23A:IL12B:IL23R:JAK2:IL12RB1:TYK2 [plasma membrane], transmembrane receptor protein tyrosine kinase activity (EC 2.7.10.1)
Where:
  IL23A:IL12B:IL12RB1:p-TYK2:IL23R:p-JAK2 = complex of Interleukin-12B:Interleukin-23A, IL12RB1:p-Y-TYK2, IL23R:p-JAK2
  IL12RB1:p-Y-TYK2 = complex of p-Y-TYK2, IL12RB1
  p-Y-TYK2: with O4'-phospho-L-tyrosine
  IL23R:p-JAK2 = complex of IL23R, p-JAK2
  p-JAK2: with phosphorylated residue
References, PMID: 27193299, 12023369

Step 6: IL23R in IL23:IL23 receptor complex is phosphorylated
Inferred from mouse:
Interleukin-23 receptor subunit (Il23r) can be phosphoryated at various intracellular Tyrosin residues. Tyr-542 and Tyr-626 aminoacid residues in murine Il23r are responsible for SH2 domain dependent Signal transducer and activator of transcription 3 (Stat3) activation (Floss et al. 2013). Moreover Western blot data demostrated Interleukin-23 dependent trysoine phosphorylation of Stat3 in cotransfected parental cell lines(2C4, 2fTGH) and Tyrosine-protein kinase JAK1(Jak1)-deficient cells (U4C) (Floss et al.2016).
As the process of phosphorylation is not clear this reaction is represented here as a black box event.
Reaction: IL23A:IL12B:IL12RB1:p-TYK2:IL23R:p-JAK2 [plasma membrane] + ATP [cytosol] → ADP [cytosol] + IL23A:IL12B:IL12RB1:p-TYK2:p-Y-IL23R:p-JAK2 [plasma membrane]
Catalyst: IL23A:IL12B:IL12RB1:p-TYK2:IL23R:p-JAK2 [plasma membrane], transmembrane receptor protein tyrosine kinase activity (EC 2.7.10.1)
Where:
  IL23A:IL12B:IL12RB1:p-TYK2:p-Y-IL23R:p-JAK2 = complex of Interleukin-12B:Interleukin-23A, p-Y-IL23R:p-JAK2, IL12RB1:TYK2
  p-Y-IL23R:p-JAK2 = complex of p-JAK2, p-Y-IL23R
  p-Y-IL23R: with O4'-phospho-L-tyrosine
References, PMID: 23673666, 27193299

Step 7: STAT3, STAT4 are phosphorylated by p-JAK2, p-TYK2 in IL23:IL23 receptor
Interleukin-23 (IL23) induces Signal transducer and activator of transcription 3 (STAT3) and STAT4 phosphorylation. Non-receptor tyrosine-protein kinase TYK2 (TYK2) and Tyrosine-protein kinase JAK2 (JAK2) are believed to phosphorylate STAT3 and STAT4 (Parham et al. 2002). STAT3 is the most prominent STAT activated by IL23, contrasting with Interleukin-12 (IL12) which predominantly induces STAT4 activation (Parham et al. 2002). IL23 induces phosphorylation of STAT3 and STAT4 in NK-like T cells but neither in NK cells (van de Wetering et al. 2009). Phosphorylation results in STAT3:STAT4 heterodimer formation (Parham et al. 2002).
This is a black box event because the exact mechanism and order of STAT3/STAT4 binding is unknown.
Reaction: IL23A:IL12B:IL12RB1:p-TYK2:p-Y-IL23R:p-JAK2:STAT3:STAT4 [plasma membrane] + 2 ATP [cytosol] → 2 ADP [cytosol] + IL23A:IL12B:IL12RB1:p-TYK2:p-Y-IL23R:p-JAK2:p-Y705-STAT3:p-Y693-STAT4 [plasma membrane]
Catalyst: IL23A:IL12B:IL12RB1:p-TYK2:p-Y-IL23R:p-JAK2:STAT3:STAT4 [plasma membrane], transmembrane receptor protein tyrosine kinase activity (EC 2.7.10.1)
Where:
  IL23A:IL12B:IL12RB1:p-TYK2:p-Y-IL23R:p-JAK2:STAT3:STAT4 = complex of IL23A:IL12B:IL12RB1:p-TYK2:p-Y-IL23R:p-JAK2:STAT3, STAT4
  IL23A:IL12B:IL12RB1:p-TYK2:p-Y-IL23R:p-JAK2:STAT3 = complex of STAT3, IL23A:IL12B:IL12RB1:p-TYK2:p-Y-IL23R:p-JAK2
  IL23A:IL12B:IL12RB1:p-TYK2:p-Y-IL23R:p-JAK2:p-Y705-STAT3:p-Y693-STAT4 = complex of IL23A:IL12B:IL12RB1:p-TYK2:p-Y-IL23R:p-JAK2, p-Y705-STAT3(1-770), p-STAT4 {O4'-phospho-L-tyrosine at 693}
  p-Y705-STAT3(1-770): with O4'-phospho-L-tyrosine at 705
References, PMID: 19088061, 25516297, 12023369

Step 8: p-Y693-STAT4, p-Y705-STAT3 dissociate from IL23:IL23 receptor
Activated Signal transducer and activator of transcription 4 (STAT4) and STAT3 are released as subunits after Interleukin-23 (IL23) binds the Interleukin-23 heterodimeric receptor (Parham et al. 2002, Silvanesan et al. 2016).
This is a Black box event since the exact mechanisms of STAT3 and STAT4 binding, phosphorylation, dissociation and dimerization are unknown.
Reaction: IL23A:IL12B:IL12RB1:p-TYK2:p-Y-IL23R:p-JAK2:p-Y705-STAT3:p-Y693-STAT4 [plasma membrane] → IL23A:IL12B:IL12RB1:p-TYK2:p-Y-IL23R:p-JAK2 [plasma membrane] + p-Y705-STAT3(1-770) [cytosol] + p-STAT4 {O4'-phospho-L-tyrosine at 693} [cytosol]
References, PMID: 12023369, 26887945

Step 9: STAT3 binds to IL23R from IL23:IL23 receptor
Inferred from mouse :
Signal transducer and activator of transcription 3 (STAT3) binds tyrosine residues of the Interleukin-23 receptor (IL23R) after cytokine-receptor interaction (Dumoutier et al. 2009, Floss et al. 2013). This is a black box event because STAT3 binding as a consequence of Interleukin-23 stimulation has not been directly demonstrated. IL23R can also bind STAT4, this alternative binding is not represented here only because the evidence for STAT3 binding is inferred from mouse/human chimeras while STAT4 binding evidence was obtained with human protein data.
Reaction: STAT3 [cytosol] + IL23A:IL12B:IL12RB1:p-TYK2:p-Y-IL23R:p-JAK2 [plasma membrane] → IL23A:IL12B:IL12RB1:p-TYK2:p-Y-IL23R:p-JAK2:STAT3 [plasma membrane]
References, PMID: 23673666, 19632985

Step 10: STAT4 binds p-Y-IL23R in IL23:IL23 receptor
Signal transducer and activator of transcription 4 (STAT4) is believed to bind Interleukin-23 receptor (IL23R) in response to Interleukin-23 (IL23). The sequence GY484KPQIS in IL23R is thought to be the STAT4 binding site as it resembles the STAT4 binding motif in IL12RB2 (Naeger at al. 1999, Yao et al. 1999).
This is a black box event because there is no direct evidence of STAT4 binding in response to IL23. Note that theris no evidence to suggest that STAT3 binding precedes STAT4 association.
Reaction: IL23A:IL12B:IL12RB1:p-TYK2:p-Y-IL23R:p-JAK2:STAT3 [plasma membrane] + STAT4 [cytosol] → IL23A:IL12B:IL12RB1:p-TYK2:p-Y-IL23R:p-JAK2:STAT3:STAT4 [plasma membrane]
References, PMID: 9890938, 10415122, 26887945

Step 11: p-Y705-STAT3 binds p-Y693-STAT4
Interleukin-23 (IL23) signaling predominantly leads to formation of Signal transducer and activator of transcription 3 (STAT3) homodimers while also heterodimers of STAT3 and STAT4 can also be formed (Parham et al. 2002). The STAT4 phosphorylation induced by IL23 is much weaker than induced in response to Interleukin-12.
Reaction: p-Y705-STAT3(1-770) + p-STAT4 {O4'-phospho-L-tyrosine at 693} → p-Y705-STAT3:p-Y693-STAT4
Location: cytosol
Where:
  p-Y705-STAT3:p-Y693-STAT4 = complex of p-Y705-STAT3(1-770), p-STAT4 {O4'-phospho-L-tyrosine at 693}
References, PMID: 19161421, 12023369

Step 12: p-Y705-STAT3:p-Y693-STAT4 translocates to the nucleus
Interleukin-23 receptor signaling leads to Signal transducer and activator of transcription 3/Signal transducer and activator of transcription 4 (STAT3:STAT4) heterodimer activation in addition to the activation of STAT3 homodimers. Although Interleukin 23 activates the same spectrum of JAK/STAT molecules as interleukin 12, Interleukin-23 activates STAT4 to a lesser extent (Oppmann et al. 2000, Parham et al. 2012). The STAT3:STAT4 heterodimer translocates to the nucleus.
This reaction is presented as a black box event because the exact mechanism of translocation to the nucleus is unknown.
Reaction: p-Y705-STAT3:p-Y693-STAT4 [cytosol] → p-Y705-STAT3:p-Y693-STAT4 [nucleoplasm]
References, PMID: 11114383, 26109132, 12023369

Participating genes (9): IL12B, IL12RB1, IL23A, IL23R, JAK2, P4HB, STAT3, STAT4, TYK2